Reaction: phytanoyl-CoA(4-) (MNXM1104764) [side 1] = phytanoyl-CoA(4-) (MNXM1104764) [side 2]
Mass and charge balanced. Transport between compartments.
Compounds:
- phytanoyl-CoA(4-) (MNXM1104764; vmhM:phytcoa), C41H70N7O17P3S, charge -4, SMILES CC(C)CCC[C@@H](C)CCC[C@@H](C)CCC[C@H](C)CC(=O)SCCN=C([O-])CCN=C([O-])[C@H](O)C(C)(C)COP(=O)(O)OP(=O)(O)OC[C@H]1O[C@@H](N2C=NC3=C(N)N=CN=C32)[C@H](O)[C@@H]1OP(=O)([O-])[O-]

The same reaction in each source database:
- BiGG: Phytanoyl-CoA(4-) [peroxisome] = Phytanoyl-CoA(4-) [cytosol]
- VMH: phytanoyl-CoA(4-) [cytosol] => phytanoyl-CoA(4-) [peroxisome]

Names: Sterol carrier protein 2

Source identifiers: BiGG SCP21x, VMH SCP21x
MetaNetX MNXR104293
